Relations of Homo sapiens ARSA in HumanCyc, through Pathway Commons
These relations were computed from reaction records, so a cited paper may support only one of the underlying steps.

ARSA catalyses a step that follows the step catalysed by GAL3ST1 [PMID 8830034].
ARSA catalyses a step that precedes the step catalysed by GAL3ST1 [PMID 8830034]; PAPSS1 [PMID 9668121]; PAPSS2 [PMID 9668121].
ARSA controls production of cerebroside; sulfate [PMID 235289, 239890, 1352993, 1670590, 1678251, 2562955 and 6 more].